Sf3b1 (MGI:MGI:1932339)
GO-CAM causal activity model. Organism: Mus musculus.

Annotated activities:
- Sf3b1 has chromatin binding; input Hoxb1 [PMID 15741318]
- Sf3b1 has chromatin binding; input Hoxa5 [PMID 15741318]
- Sf3b1 has chromatin binding; input Hoxc6 [PMID 15741318]
- Sf3b1 has chromatin binding [PMID 20153721]
- Sf3b1 has chromatin binding; input Hoxb3 [PMID 15741318]
- Sf3b1 has chromatin binding; input Hoxb6 [PMID 15741318]
- Sf3b1 has chromatin binding; input Hoxb4 [PMID 15741318]
- Sf3b1 acts causally upstream of or within anterior/posterior pattern specification [PMID 15741318]
- Sf3b1 acts causally upstream of or within blastocyst formation [PMID 23211737]
- Sf3b1 acts causally upstream of or within mRNA splicing, via spliceosome [PMID 23211737]
- Sf3b1 has protein binding; input Pcgf2 [PMID 15741318]
- Sf3b1 has protein binding; input Rnf2 [PMID 15741318]
- Sf3b1 has protein binding; input Rbm14 [PMID 31794640]
Other statements:
- Sf3b1 (located in chromatin) [PMID 20153721]
- Sf3b1 (located in nuclear matrix) [PMID 20153721]
- Sf3b1 (located in nucleus) [PMID 18559850]
- Sf3b1 (part of U11/U12 snRNP) [PMID 11252167]
- Sf3b1 (part of U2 snRNP) [PMID 11252167]
- Sf3b1 (part of small nuclear ribonucleoprotein complex) [PMID 20153721]